MNXR165334: alcohol dehydrogenase (cytochrome c)

Reaction: butanal (MNXM1017) + 2 H(+) (MNXM1) + 2 a reduced cytochrome c550 (MNXM8482) = butan-1-ol (MNXM3230) + 2 an oxidized cytochrome c550 (MNXM8481)
Mass and charge balanced.
Compounds:
- butanal (MNXM1017; chebi:15743), C4H8O, charge 0, SMILES CCCC=O
- H(+) (MNXM1; mnx:PROTON), H, charge 1, SMILES [H+]
- a reduced cytochrome c550 (MNXM8482; metacycM:Cytochromes-C550-Red), C34H32FeN4O4S2*2, charge -2, SMILES [*]SC(C)C1=C(C)C2=CC3=C(C(C)S[*])C(C)=C4C=C5C(C)=C(CCC(=O)[O-])C6=[N+]5[Fe-2]5(N7C(=CC1=[N+]25)C(C)=C(CCC(=O)[O-])C7=C6)N43
- butan-1-ol (MNXM3230; chebi:28885), C4H10O, charge 0, SMILES CCCCO
- an oxidized cytochrome c550 (MNXM8481; metacycM:Cytochromes-C550-Ox), C34H32FeN4O4S2*2, charge -1, SMILES [*]SC(C)C1=C(C)C2=CC3=C(C(C)S[*])C(C)=C4C=C5C(C)=C(CCC(=O)[O-])C6=[N+]5[Fe-]5(N7C(=CC1=[N+]25)C(C)=C(CCC(=O)[O-])C7=C6)N43
EC numbers: 1.1.2.8 (alcohol dehydrogenase (cytochrome c))

The same reaction in each source database:
- MetaCyc RXN1G01-42: butan-1-ol + 2 an oxidized cytochrome c550 => 1-butanal + 2 a reduced cytochrome c550 + 2 H+
